DUSP26
Organism: Homo sapiens
Modification: phosphorylation
Protein name: Dual specificity protein phosphatase 26

Substrates and sites (the sources may list a subunit or partner of the modifying enzyme):
- FADD: Ser194 [SIGNOR; PMID 24548998]
- TP53: Ser20 [REACH, SIGNOR; PMID 20562916]; Ser37 [REACH, SIGNOR; PMID 20562916, 27764791]